Asparagine
Canis lupus familiaris, Comparative Toxicogenomics Database, MeSH D001216

Effects on cell and tissue processes:
- [Polychlorinated Biphenyls affects asparagine biosynthetic process] which results in decreased abundance of Asparagine, in Brain (PMID 31195005)
- [[Polychlorinated Biphenyls co-treated with Phenobarbital] affects asparagine biosynthetic process] which results in decreased abundance of Asparagine, in Brain (PMID 31195005)
